helD
Escherichia coli K-12 MG1655, RegulonDB 14.5

Location: 1024471-1026525, forward strand
Promoter sequences: the transcription start is the capital letter

Genes in order:
1. helD (b0962): DNA helicase IV

Transcription units:
- helD, from promoter helDp, start -33 from helD, sequence atgggcggcaattgtaacgtttttttgggctggagcacgttttctctgacggttacactgAtaagaaataatttcgtgtgg. Weak evidence.
